Phospholipid metabolism in Colwellia psychrerythraea (strain 34H / ATCC BAA-681) (Vibrio psychroerythus)

Class: Lipid metabolism

Member: Phosphate acyltransferase, gene plsX (CPS_2295), UniProt Q482K2, EC 2.3.1.274
  a fatty acyl-[ACP] + phosphate = an acyl phosphate + holo-[ACP] [RHEA:42292]
  Location: Cytoplasm
  Evidence for the pathway: by sequence model
Member: Glycerol-3-phosphate acyltransferase, gene plsY (CPS_4339), UniProt Q47W34, EC 2.3.1.275
  an acyl phosphate + sn-glycerol 3-phosphate = a 1-acyl-sn-glycero-3-phosphate + phosphate [RHEA:34075]
  Location: Cell inner membrane; Multi-pass membrane protein
  Evidence for the pathway: by sequence model
